Regulon: Rv0576 regulon
Species: Mycobacterium tuberculosis H37Rv
Database: CoryneRegNet 7
Regulator gene: transcriptional regulator

Activated targets (1):
- Rv0576, transcriptional regulator: site TACGTTAGTGAGCGCTAACGT, experimental (Minch et al. 2015), PMID 25581030

Repressed targets (11):
- fadD5 (Rv0166), fatty-acid--CoA ligase FadD5: site AAGGGATAG, experimental (Minch et al. 2015), PMID 25581030
- Rv1519, hypothetical protein: site AGGTAAGGCTAGCCTTAAG, experimental (Minch et al. 2015), PMID 25581030
- whiB4 (Rv3681c), transcriptional regulator WhiB4: site AGGACTAACCTCACGG, experimental (Minch et al. 2015), PMID 25581030
- mutT3 (Rv0413), 8-oxo-dGTP diphosphatase: site GGGTGCGCCAGCTCAA and GGGTGCGCCAGCTCAA, experimental (Minch et al. 2015), PMID 25581030
- Rv0516c, anti-anti-sigma factor: experimental (Minch et al. 2015), PMID 25581030
Operon starting at Rv0762c
  - aldA (Rv0768), aldehyde dehydrogenase AldA: experimental (Minch et al. 2015), PMID 25581030
- Rv1986, amino acid transporter: experimental (Minch et al. 2015), PMID 25581030
Operon starting at Rv2028c
  - Rv2034, ArsR family HTH-type transcriptional repressor: experimental (Minch et al. 2015), PMID 25581030
- Rv2336, hypothetical protein: experimental (Minch et al. 2015), PMID 25581030
Operon starting at Rv3656c
  - Rv3660c, hypothetical protein: site CGCCATGGCCAGC, experimental (Minch et al. 2015), PMID 25581030
- Rv3661, hypothetical protein: experimental (Minch et al. 2015), PMID 25581030
